MGST2: pathway-derived functional interactions
Reactome functional interaction network. Organism: Homo sapiens.

MGST2 is acted on by [expression control] CEBPB, HDAC2, HNF4A.